Ortholog: MARVEL domain-containing protein 1
KEGG ortholog K26787
Symbol: MARVELD1

## Functional classification
  KEGG Orthology (KO) > Brite Hierarchies > Protein families: genetic information processing > Chromosome and associated proteins
  Chromosome and associated proteins > Eukaryotic type > Centrosome formation proteins > Microtubules and associated factors > Microtubule-associated proteins

## Genes in model organisms
  Homo sapiens (human): MARVELD1
  Mus musculus (house mouse): Marveld1
  Rattus norvegicus (rat): Marveld1
  Danio rerio (zebrafish): marveld1

## References
  Zeng F et al. Identification of mouse MARVELD1 as a microtubule associated protein that inhibits cell cycle progression and migration. Mol Cells 31:267-74 (2011) PMID:21347699
